8-Bromo Cyclic Adenosine Monophosphate
Oncorhynchus mykiss, Comparative Toxicogenomics Database, MeSH D015124

Interactions in context:
- 8-Bromo Cyclic Adenosine Monophosphate inhibits the reaction [Cadmium Chloride inhibits the reaction [POMC results in increased expression of CYP11A1 mRNA]] (PMID 21396343)
- 8-Bromo Cyclic Adenosine Monophosphate inhibits the reaction [Cadmium Chloride inhibits the reaction [POMC results in increased expression of MC2R mRNA]] (PMID 21396343)
- 8-Bromo Cyclic Adenosine Monophosphate inhibits the reaction [Cadmium Chloride inhibits the reaction [POMC protein results in increased abundance of Hydrocortisone]] (PMID 21396343)
- 8-Bromo Cyclic Adenosine Monophosphate inhibits the reaction [Cadmium Chloride inhibits the reaction [POMC results in increased expression of STAR mRNA]] (PMID 21396343)

Effects on cell and tissue processes:
- 8-Bromo Cyclic Adenosine Monophosphate affects cortisol metabolic process, in Head Kidney (PMID 30685544)
- [8-Bromo Cyclic Adenosine Monophosphate affects cortisol metabolic process] which results in increased abundance of Hydrocortisone, in Head Kidney (PMID 30685544)
